Ortholog: lysophosphatidiate acyltransferase
KEGG ortholog K19007
Symbol: AGPAT5
EC: 2.3.1.51

[Reactions catalysed]
Phosphatidate + CoA <=> 1-Acyl-sn-glycerol 3-phosphate + Acyl-CoA (R02241)

[Pathways]
Glycerolipid metabolism (map00561)
Glycerophospholipid metabolism (map00564)
Metabolic pathways (map01100)
Biosynthesis of secondary metabolites (map01110)
Phospholipase D signaling pathway (map04072)

[Modules]
Triacylglycerol biosynthesis (M00089)

[Functional classification]
Enzymes > 2. Transferases > 2.3  Acyltransferases > 2.3.1  Transferring groups other than aminoacyl groups > 2.3.1.51  1-acylglycerol-3-phosphate O-acyltransferase

[Genes in model organisms]
Homo sapiens (human): AGPAT5
Mus musculus (house mouse): Agpat5
Caenorhabditis elegans (nematode): acl-11
Rattus norvegicus (rat): Agpat5
Danio rerio (zebrafish): agpat5

[Cross-references]
GO: 0003841

[References]
Prasad SS et al. Enzymatic activities of the human AGPAT isoform 3 and isoform 5: localization of AGPAT5 to mitochondria. J Lipid Res 52:451-62 (2011) doi:10.1194/jlr.M007575
